Signaling pathway predicted to be activated by the miRNA target predictor of IPA
Nontypeable Haemophilus influenzae lysates increase heterogeneous nuclear ribonucleoprotein secretion and exosome release in human middle-ear epithelial cells. Stéphanie Val, et al. FASEB J. 2018 Apr;32(4):1855-1867. PMC5893168, F7

Signaling pathway predicted to be activated by the miRNA target predictor of IPA. The miRNA target predictor tool was used to predict the likelihood of activation or inhibition of signaling pathways. IL-8 (A), NF-κB (B), and apoptosis (C) pathways are shown in this figure.

Possible Homo sapiens genes, matched automatically to the figure's text: MPO, CXCR1, NEB, ICAM1, VCAM1, CAD, ARG2, MT-CO2, SHE
